The (simplified) gene regulatory network controlling primary sex determination in placental mammals (see Additional file : Figure S1 for the more complete network)
Primary sex determination of placental mammals: a modelling study uncovers dynamical developmental constraints in the formation of Sertoli and granulosa cells. Lucas Sánchez, et al. BMC Syst Biol. 2016;10:37. PMC4880855, F1

The (simplified) gene regulatory network controlling primary sex determination in placental mammals (see Additional file : Figure S1 for the more complete network). Ellipsoids and rectangles represent Boolean and multi-valued variables, respectively. Black nodes correspond to inputs. Normal green and blunt red arrows represent positive and negative interactions, respectively. Y stands for Y chromosome, which contains the gene Sry; AS stands for the developmental signal that allows Sry activation; AF stands for the developmental signal that activates Foxl2; and IW stands for the developmental signal that inhibits the Wnt4 signalling pathway; b-cat stands for ß-catenin. Description of these temporal signals is provided in the Additional file

Automatic matches of the figure's words to Homo sapiens gene names (unchecked): GATA4, DMRT1, SOX9, SRY, FGF9, WNT4
